KRT25 (Homo sapiens): relations recorded in Comparative Toxicogenomics Database
This database curates links between chemicals and genes. Its gene-to-gene pairs are inferred by rule, often only because both genes are linked to the same chemical, so the cited papers may not show a direct effect.

KRT25 is affected by CGP 52608 [PMID 28238834]; aflatoxin B1 [PMID 27153756]; benzo[a]pyrene [PMID 27901495]; methotrexate [PMID 24449571]; valproic acid [PMID 29154799].
KRT25 is in a complex with RORA.